16S rRNA (uracil(1498)-N(3))-methyltransferase
Rhea reaction RHEA:42920

Enzyme classification: EC 2.1.1.193, 16S rRNA (uracil(1498)-N(3))-methyltransferase
Equation: uridine(1498) in 16S rRNA + S-adenosyl-L-methionine = N(3)-methyluridine(1498) in 16S rRNA + S-adenosyl-L-homocysteine + H(+)
Left side:
- uridine(1498) in 16S rRNA: GENERIC:10284; reactive part UMP residue (CHEBI:65315, position 1498)
- S-adenosyl-L-methionine [S-adenosyl-L-methionine zwitterion]: CHEBI:59789; formula C15H23N6O5S, charge 1; SMILES C[S+](CC[C@H]([NH3+])C(=O)[O-])C[C@H]1O[C@@H](n2cnc3c(N)ncnc32)[C@H](O)[C@@H]1O
Right side:
- N(3)-methyluridine(1498) in 16S rRNA: GENERIC:10283; reactive part N(3)-methyluridine 5'-phosphate residue (CHEBI:74502, position 1498)
- S-adenosyl-L-homocysteine [S-adenosyl-L-homocysteine zwitterion]: CHEBI:57856; formula C14H20N6O5S, charge 0; SMILES Nc1ncnc2c1ncn2[C@@H]1O[C@H](CSCC[C@H]([NH3+])C(=O)[O-])[C@@H](O)[C@H]1O
- H(+) [hydron]: CHEBI:15378; formula H, charge 1; SMILES [H+]
Reaction SMILES (left to right): *O[C@H]1[C@@H](O)[C@H](N2C=CC(=O)NC2=O)O[C@@H]1COP(*)(=O)[O-].C[S+](CC[C@H]([NH3+])C(=O)[O-])C[C@H]1O[C@@H](N2C=NC3=C2N=CN=C3N)[C@H](O)[C@@H]1O>>*O[C@H]1[C@@H](O)[C@H](N2C=CC(=O)N(C)C2=O)O[C@@H]1COP(*)(=O)[O-].NC1=NC=NC2=C1N=CN2[C@@H]1O[C@H](CSCC[C@H]([NH3+])C(=O)[O-])[C@@H](O)[C@H]1O.[H+]
Status: approved, chemically balanced.
Cross-references: EcoCyc RXN-11598; MetaCyc RXN-11598

Enzymes curated in Swiss-Prot (21 proteins, 20 organisms):
- Escherichia coli (strain K12): rsmE, Ribosomal RNA small subunit methyltransferase E (P0AGL7; experimental; PMID:16431987)
- Aquifex aeolicus (strain VF5): rsmE, Ribosomal RNA small subunit methyltransferase E (O66552)
- Bacillus subtilis (strain 168): rsmE, Ribosomal RNA small subunit methyltransferase E (P54461)
- Borreliella burgdorferi (strain ATCC 35210 / DSM 4680 / CIP 102532 / B31) (Borrelia burgdorferi): rsmE1, Ribosomal RNA small subunit methyltransferase E 1 (O51089); rsmE2, Ribosomal RNA small subunit methyltransferase E 2 (O51333)
- Buchnera aphidicola subsp. Acyrthosiphon pisum (strain APS) (Acyrthosiphon pisum symbiotic bacterium): rsmE, Ribosomal RNA small subunit methyltransferase E (P57488)
- Buchnera aphidicola subsp. Schizaphis graminum (strain Sg): rsmE, Ribosomal RNA small subunit methyltransferase E (Q8K9E4)
- Dickeya dadantii (strain 3937) (Erwinia chrysanthemi (strain 3937)): rsmE, Ribosomal RNA small subunit methyltransferase E (P37995)
- Escherichia coli O6:H1 (strain CFT073 / ATCC 700928 / UPEC): rsmE, Ribosomal RNA small subunit methyltransferase E (P0AGL8)
- Haemophilus influenzae (strain ATCC 51907 / DSM 11121 / KW20 / Rd): rsmE, Ribosomal RNA small subunit methyltransferase E (P44627)
- Helicobacter pylori (strain ATCC 700392 / 26695) (Campylobacter pylori): rsmE, Ribosomal RNA small subunit methyltransferase E (O25138)
- Helicobacter pylori (strain J99 / ATCC 700824) (Campylobacter pylori J99): rsmE, Ribosomal RNA small subunit methyltransferase E (Q9ZKD2)
- Mesomycoplasma hyopneumoniae (strain 232) (Mycoplasma hyopneumoniae): rsmE, Ribosomal RNA small subunit methyltransferase E (O50188)
- Mycobacterium bovis (strain ATCC BAA-935 / AF2122/97): rsmE, Ribosomal RNA small subunit methyltransferase E (P67203)
- Mycobacterium tuberculosis (strain ATCC 25618 / H37Rv): rsmE, Ribosomal RNA small subunit methyltransferase E (P9WGX1)
- Mycobacterium tuberculosis (strain CDC 1551 / Oshkosh): rsmE, Ribosomal RNA small subunit methyltransferase E (P9WGX0)
- Rickettsia conorii (strain ATCC VR-613 / Malish 7): rsmE, Ribosomal RNA small subunit methyltransferase E (Q92J59)
- Rickettsia prowazekii (strain Madrid E): rsmE, Ribosomal RNA small subunit methyltransferase E (Q9ZDZ5)
- Shigella flexneri: rsmE, Ribosomal RNA small subunit methyltransferase E (P0AGL9)
- Synechocystis sp. (strain ATCC 27184 / PCC 6803 / Kazusa): rsmE, Ribosomal RNA small subunit methyltransferase E (P72667)
- Treponema pallidum (strain DSM 117211 / Nichols): rsmE, Ribosomal RNA small subunit methyltransferase E (O83075)

Literature: PMID:16431987, PMID:17872509
